Pathway: 4-amino-4-deoxy-beta-L-arabinose-lipid A biosynthesis
Organism: Pseudomonas fluorescens (strain ATCC BAA-477 / NRRL B-23932 / Pf-5)

Class: Lipopolysaccharide metabolism

Member: Undecaprenyl phosphate-alpha-4-amino-4-deoxy-L-arabinose arabinosyl transferase 1, gene arnT1 (PFL_3047), UniProt Q4KC80, EC 2.4.2.43
  4-amino-4-deoxy-alpha-L-arabinopyranosyl di-trans,octa-cis-undecaprenyl phosphate + lipid IVA = lipid IIA + di-trans,octa-cis-undecaprenyl phosphate.
  Location: Cell inner membrane; Multi-pass membrane protein
  Function: Catalyzes the transfer of the L-Ara4N moiety of the glycolipid undecaprenyl phosphate-alpha-L-Ara4N to lipid A. The modified arabinose is attached to lipid A and is required for resistance to polymyxin and cationic antimicrobial peptides.
  Evidence for the pathway: by sequence model
Member: Undecaprenyl phosphate-alpha-4-amino-4-deoxy-L-arabinose arabinosyl transferase 2, gene arnT2 (PFL_4461), UniProt Q4K884, EC 2.4.2.43
  4-amino-4-deoxy-alpha-L-arabinopyranosyl di-trans,octa-cis-undecaprenyl phosphate + lipid IVA = lipid IIA + di-trans,octa-cis-undecaprenyl phosphate.
  Location: Cell inner membrane; Multi-pass membrane protein
  Evidence for the pathway: by sequence model
